L-carnitine biosynthesis

Organism: Homo sapiens
Source: HumanCyc (Pathway Commons 12) PWY-6100

General Background carnitine is a zwitterionic, quaternary amine carboxylate. It has essential roles in intermediary metabolism including energy metabolism, hormonal action and stress adaptation. Its biosynthetic pathway has been characterized in mammals (reviewed in (PMID 11802770). carnitine is used in pharmaceutical and nutritional preparations and methods have been described for its production and separation from its d-carnitine enantiomer (PMID 9830124) and reviewed in (PMID 17910757). Carnitine is obtained both by endogenous biosynthesis and in the diet. Its homeostasis is also maintained by re-absorption in the kidney. The best characterized role of carnitine is in aiding the transport of activated, long-chain fatty acids into mitochondria for β-oxidation (see mitochondrial L-carnitine shuttle pathway). It also transfers products of peroxisomal β-oxidation into mitochondria for oxidation in the TCA cycle (see pwy-5690). Other functions include modulation of acyl-CoA/CoA ratios, energy storage as acetylcarnitine, and excretion of poorly metabolized acyl groups as carnitine esters (reviewed in (PMID 11802770)). About This Pathway carnitine is biosynthesized from N6,N6,N6-trimethyl-L-lysine, a compound generated post-translationally via methylation of protein L-lysine residues in a S-adenosyl-methionine-dependent reaction. Proteins modified in this way include calmodulin, myosin, actin, cytochrome C and histones. When these proteins are degraded in lysosomes, N6,N6,N6-trimethyl-L-lysine is released. The rate of carnitine biosynthesis depends upon the availability of N6,N6,N6-trimethyl-L-lysine in the mitochondrial matrix at the site of cplx-7715 activity. A transport system for this substrate and the product 3-hydroxy-N6,N6,N6-trimethyl-L-lysine has been postulated (PMID 17944936). Reviewed in (PMID 11802770) and (PMID 15363636). The pathway involves C3 hydroxylation of N6,N6,N6-trimethyl-L-lysine by an enzyme found in kidney, liver, heart, muscle and brain mitochondria. L-ascorbate (vitamin C) is required to maintain the iron cofactor of this enzyme in the ferrous state. A cytosolic aldolase located in liver and various other tissues then produces 4-trimethylammoniobutanal. It has been suggested that this enzyme is identical to cytosolic serine hydroxymethyltransferase (EC 2.1.2.1), but this has not been confirmed (reviewed in (PMID 11802770). After dehydrogenation to gamma-butyrobetaine in the cytosol, this compound enters the circulation and is actively transported primarily into the kidney and liver. In these organs a cytosolic enzyme hydroxylates this compound at C3 to produce carnitine. In this reaction, L-ascorbate is again required to maintain the ferrous iron cofactor. carnitine enters the circulation and is taken up by other tissues via active, sodium-dependent transporters (reviewed in (PMID 15363636)).
Evidence (PubMed): 627563, 11802770, 16707092, 144128, 15363636

Steps in order:

Reaction 1: 2-oxoglutarate + N6,N6,N6-trimethyl-L-lysine + oxygen → CO2 + succinate + 3-hydroxy-N6,N6,N6-trimethyl-L-lysine
Equation: O2 + 2-oxoglutarate + N6,N6,N6-trimethyl-L-lysine → 3-hydroxy-N6,N6,N6-trimethyl-L-lysine + CO2 + succinate
Takes place in: cytosol
Catalyst: TMLD (TMLHE) [mitochondrion] (EC 1.14.11.8)
Next: step 2

Reaction 2: 3-hydroxy-N6,N6,N6-trimethyl-L-lysine → 4-trimethylammoniobutanal + glycine
Equation: 3-hydroxy-N6,N6,N6-trimethyl-L-lysine → gly + 4-trimethylammoniobutanal
Takes place in: cytosol
Where:
  gly = glycine
Next: step 3

Reaction 3: 4-trimethylammoniobutanal + NAD+ + H2O → gamma-butyrobetaine + NADH + 2 H+
Equation: H2O + NAD+ + 4-trimethylammoniobutanal → gamma-butyrobetaine + NADH + 2 H+
Takes place in: cytosol
Catalyst: aldehyde dehydrogenase, E3 isozyme (ALDH9A1) (EC 1.2.1.47)
Next: step 4

Reaction 4: 2-oxoglutarate + gamma-butyrobetaine + oxygen → L-carnitine + CO2 + succinate
Equation: O2 + 2-oxoglutarate + gamma-butyrobetaine → L-carnitine + CO2 + succinate
Takes place in: cytosol
Catalyst: Gamma-butyrobetaine dioxygenase (BBOX1) (EC 1.14.11.1)
Where:
  L-carnitine = (R)-carnitine

Members (3): ALDH9A1, BBOX1, TMLHE